AMP biosynthesis via salvage pathway in Geobacillus thermodenitrificans (strain NG80-2)

Class: Purine metabolism

Sub-pathway: AMP from ADP
Step 1 of 1: Adenylate kinase, gene adk (GTNG_0126), UniProt A4IJK9, EC 2.7.4.3
  AMP + ATP = 2 ADP [RHEA:12973]
  Location: Cytoplasm
  Function: Catalyzes the reversible transfer of the terminal phosphate group between ATP and AMP. Plays an important role in cellular energy homeostasis and in adenine nucleotide metabolism.
  Evidence for the pathway: by sequence model

Sub-pathway: AMP from adenine
Step 1 of 1: Adenine phosphoribosyltransferase, gene apt (GTNG_2510), UniProt A4IRA1, EC 2.4.2.7
  AMP + diphosphate = 5-phospho-alpha-D-ribose 1-diphosphate + adenine [RHEA:16609]
  Location: Cytoplasm
  Evidence for the pathway: by sequence model
